Organism: Homo sapiens
Source: UniProt location, location

Members (21):
- ATAD3A, CLPX, DDX28, DHX30, ELAC2, FASTKD2, FASTKD5, HSD17B10, MPG, MTERF2, MTNAP1, POLG, POLG2, SHMT2, SSBP1, SUPV3L1, TEFM, TFAM, TRMT10C, TWNK, UQCC2

Category: Mitochondrion nucleoid